Organism: Homo sapiens

Receptors in cell-cell communication lists:
[this ligand] (Myelin-associated glycoprotein): listed by CellChatDB v2, NicheNet v1, NicheNet v2; [this ligand] signalling; cell-cell contact; KEGG: hsa04514
RTN4R (Reticulon-4 receptor): listed by ConnectomeDB2025, NicheNet v1; predicted; PMID 12160746, 15673660
LINGO1 (Leucine-rich repeat and immunoglobulin-like domain-containing nogo receptor-interacting protein 1): listed by NicheNet v1; predicted
NGFR (Tumor necrosis factor receptor superfamily member 16): listed by NicheNet v1; predicted
NTRK2 (BDNF/NT-3 growth factors receptor): listed by NicheNet v1; predicted
RTN4RL2 (Reticulon-4 receptor-like 2): listed by ConnectomeDB2025; PMID 15673660

Ligand: MAG
Protein name: Myelin-associated glycoprotein